One subsystem of OptFlux repository model iCAC490, a genome-scale metabolic model of Clostridium acetobutylicum ATCC 824: 8 reactions and 5 genes.

reaction | equation | compartment | EC | gene rule | PMID
6,7-Dimethyl-8-(1-D-ribityl)lumazine:6,7-dimethyl-8-(1-D- | 0.52 H+ + 2 6,7-Dimethyl-8-(1-D-ribityl)lumazine -> Riboflavin + 5-Amino-6-(1-D-ribitylamino)uracil | cytoplasm | 2.5.1.9 | CAC0591|CAC0593 | -
ATP:riboflavin 5'-phosphotransferase | ATP + Riboflavin -> ADP + FMN + 0.75 H+ | cytoplasm | 2.7.1.26 | CAC1806 | -
ATP:FMN adenylyltransferase | ATP + FMN + 0.39 H+ -> Diphosphate + FAD | cytoplasm | 2.7.7.2 | CAC1806 | -
acetyl-CoA:taxan-10beta-ol O-acetyltransferase | ATP + 5-Amino-6-(1-D-ribitylamino)uracil -> H2O + ADP + 0.85 H+ + 5-Amino-6-(5'-phosphoribosylamino)uracil | cytoplasm | - | Unassigned | -
5-amino-6-(5-phosphoribitylamino)uracil:NADP+ 1'-oxidoreductase | NADP+ + 5-Amino-6-(5'-phosphoribitylamino)uracil <-> NADPH + 0.85 H+ + 5-Amino-6-(5'-phosphoribosylamino)uracil | cytoplasm | 1.1.1.193 | CAC0590 | -
GTP 7,8-8,9-dihydrolase (diphosphate-forming) | 3 H2O + GTP <-> Diphosphate + Formate + 2.22 H+ + 2,5-Diamino-6-(5'-phosphoribosylamino)-4-pyrimidineone | cytoplasm | 3.5.4.25 | CAC0592 | -
2,5-Diamino-6-hydroxy-4-(5-phosphoribosylamino)-pyrimidine | H2O + 0.98 H+ + 2,5-Diamino-6-(5'-phosphoribosylamino)-4-pyrimidineone -> NH3 + 5-Amino-6-(5'-phosphoribosylamino)uracil | cytoplasm | 3.5.4.26 | CAC0590 | -
NaN | Orthophosphate + 6,7-Dimethyl-8-(1-D-ribityl)lumazine <-> 1.8 H+ + D-Ribose 5-phosphate + 5-Amino-6-(5'-phosphoribitylamino)uracil | cytoplasm | - | Unassigned | -

Genes: CAC0591|CAC0593, CAC1806, CAC0592, CAC0590, Unassigned

Subsystem: Riboflavin metabolism